Extracellular transport reactions in Xanthomonas oryzae
Subsystem of Konduru2020 - Genome-scale metabolic reconstruction and in silico analysis of rice leaf blight pathogen, Xanthomonas oryzae (BioModels MODEL1912100001), a genome-scale metabolic model of Xanthomonas oryzae. It holds 131 reactions and 35 genes.

1. CO2 transporter via diffusion
   CO2 [extra-organism] <-> CO2 [cytosol or cell or cytosol]

2. D-glucose transport via PEP:Pyr PTS
   D-Glucose [extra-organism] + Phosphoenolpyruvate [cytosol or cell or cytosol] -> D-Glucose 6-phosphate [cytosol or cell or cytosol] + Pyruvate [cytosol or cell or cytosol]
   Genes: XOO1277 and XOO1278

3. PYRt2r
   H+ [extra-organism] + Pyruvate [extra-organism] <-> H+ [cytosol or cell or cytosol] + Pyruvate [cytosol or cell or cytosol]

4. Glycerol transport via channel
   Glycerol [cytosol or cell or cytosol] <-> Glycerol [extra-organism]

5. H2O transport via diffusion
   H2O [extra-organism] <-> H2O [cytosol or cell or cytosol]

6. NH3t
   Ammonium [extra-organism] <-> Ammonium [cytosol or cell or cytosol]

7. O2 transport  diffusion
   O2 [extra-organism] <-> O2 [cytosol or cell or cytosol]

8. Phosphate reversible transport via symport
   H+ [extra-organism] + Phosphate [extra-organism] -> H+ [cytosol or cell or cytosol] + Phosphate [cytosol or cell or cytosol]

9. Thiosulfate transport via ABC system, EC 3.6.3.25
   ATP [cytosol or cell or cytosol] + H2O [cytosol or cell or cytosol] + Thiosulfate [extra-organism] -> ADP [cytosol or cell or cytosol] + H+ [cytosol or cell or cytosol] + Phosphate [cytosol or cell or cytosol] + Thiosulfate [cytosol or cell or cytosol]

10. Acetaldehyde reversible transport
   Acetaldehyde [extra-organism] <-> Acetaldehyde [cytosol or cell or cytosol]

11. N-Acetyl-D-glucosamine transport via PEP:Pyr PTS
   N-Acetyl-D-glucosamine [extra-organism] + Phosphoenolpyruvate [cytosol or cell or cytosol] -> N-Acetyl-D-glucosamine 6-phosphate [cytosol or cell or cytosol] + Pyruvate [cytosol or cell or cytosol]

12. N-acetylneuraminate proton symport
   N-Acetylneuraminate [extra-organism] + H+ [extra-organism] -> N-Acetylneuraminate [cytosol or cell or cytosol] + H+ [cytosol or cell or cytosol]

13. Acetate reversible transport via proton symport
   Acetate [extra-organism] + H+ [extra-organism] -> Acetate [cytosol or cell or cytosol] + H+ [cytosol or cell or cytosol]

14. ACt4r
   Acetate [extra-organism] + Sodium [extra-organism] -> Acetate [cytosol or cell or cytosol] + Sodium [cytosol or cell or cytosol]
   Genes: XOO4548

15. ADEt2r
   Adenine [extra-organism] + H+ [extra-organism] <-> Adenine [cytosol or cell or cytosol] + H+ [cytosol or cell or cytosol]

16. ADNt2r
   Adenosine [extra-organism] + H+ [extra-organism] <-> Adenosine [cytosol or cell or cytosol] + H+ [cytosol or cell or cytosol]

17. 2 oxoglutarate reversible transport via symport
   2-Oxoglutarate [extra-organism] + H+ [extra-organism] <-> 2-Oxoglutarate [cytosol or cell or cytosol] + H+ [cytosol or cell or cytosol]
   Genes: XOO4604

18. L-alanine transport via ABC system
   L-Alanine [extra-organism] + ATP [cytosol or cell or cytosol] + H2O [cytosol or cell or cytosol] -> ADP [cytosol or cell or cytosol] + L-Alanine [cytosol or cell or cytosol] + H+ [cytosol or cell or cytosol] + Phosphate [cytosol or cell or cytosol]

19. L-arginine transport via ABC system, EC 3.6.3.21
   L-Arginine [extra-organism] + ATP [cytosol or cell or cytosol] + H2O [cytosol or cell or cytosol] -> ADP [cytosol or cell or cytosol] + L-Arginine [cytosol or cell or cytosol] + H+ [cytosol or cell or cytosol] + Phosphate [cytosol or cell or cytosol]

20. L-asparagine transport via ABC system
   L-Asparagine [extra-organism] + ATP [cytosol or cell or cytosol] + H2O [cytosol or cell or cytosol] -> ADP [cytosol or cell or cytosol] + L-Asparagine [cytosol or cell or cytosol] + H+ [cytosol or cell or cytosol] + Phosphate [cytosol or cell or cytosol]

21. L asparagine reversible transport via proton symport
   L-Asparagine [extra-organism] + H+ [extra-organism] <-> L-Asparagine [cytosol or cell or cytosol] + H+ [cytosol or cell or cytosol]

22. L-aspartate transport via ABC system, EC 3.6.3.21
   L-Aspartate [extra-organism] + ATP [cytosol or cell or cytosol] + H2O [cytosol or cell or cytosol] -> ADP [cytosol or cell or cytosol] + L-Aspartate [cytosol or cell or cytosol] + H+ [cytosol or cell or cytosol] + Phosphate [cytosol or cell or cytosol]

23. ASPt2
   L-Aspartate [extra-organism] + H+ [extra-organism] -> L-Aspartate [cytosol or cell or cytosol] + H+ [cytosol or cell or cytosol]

24. Aspartate transport via proton symport (2 H)
   L-Aspartate [extra-organism] + 2 H+ [extra-organism] -> L-Aspartate [cytosol or cell or cytosol] + 2 H+ [cytosol or cell or cytosol]

25. L-asparate transport via proton symport (3 H)
   L-Aspartate [extra-organism] + 3 H+ [extra-organism] -> L-Aspartate [cytosol or cell or cytosol] + 3 H+ [cytosol or cell or cytosol]

26. CBL1abc
   ATP [cytosol or cell or cytosol] + cobinamide [extra-organism] + H2O [cytosol or cell or cytosol] -> ADP [cytosol or cell or cytosol] + cobinamide [cytosol or cell or cytosol] + H+ [cytosol or cell or cytosol] + Phosphate [cytosol or cell or cytosol]
   Genes: XOO2064

27. CHLt2r
   Choline [extra-organism] + H+ [extra-organism] <-> Choline [cytosol or cell or cytosol] + H+ [cytosol or cell or cytosol]
   Genes: XOO4512

28. CINt2r
   trans-Cinnamate [extra-organism] <-> trans-Cinnamate [cytosol or cell or cytosol]

29. Cytosine transport in via proton symport
   Cytosine [extra-organism] + H+ [extra-organism] -> Cytosine [cytosol or cell or cytosol] + H+ [cytosol or cell or cytosol]

30. L-cysteine transport via ABC system, EC 3.6.3.21
   ATP [cytosol or cell or cytosol] + L-Cysteine [extra-organism] + H2O [cytosol or cell or cytosol] -> ADP [cytosol or cell or cytosol] + L-Cysteine [cytosol or cell or cytosol] + H+ [cytosol or cell or cytosol] + Phosphate [cytosol or cell or cytosol]
   Genes: XOO2653

31. CYTDt2r
   Cytidine [extra-organism] + H+ [extra-organism] <-> Cytidine [cytosol or cell or cytosol] + H+ [cytosol or cell or cytosol]

32. D-alanine transport via proton symport
   D-Alanine [extra-organism] + H+ [extra-organism] <-> D-Alanine [cytosol or cell or cytosol] + H+ [cytosol or cell or cytosol]
   Genes: XOO4034

33. 2-dehydro-3-deoxy-D-gluconate transport via proton symport, reversible
   2-Dehydro-3-deoxy-D-gluconate [extra-organism] + H+ [extra-organism] <-> 2-Dehydro-3-deoxy-D-gluconate [cytosol or cell or cytosol] + H+ [cytosol or cell or cytosol]
   Genes: XOO4332

34. Deoxyguanosine transport in via proton symport
   Deoxyguanosine [extra-organism] + H+ [extra-organism] -> Deoxyguanosine [cytosol or cell or cytosol] + H+ [cytosol or cell or cytosol]

35. D-LACt2
   H+ [extra-organism] + D-Lactate [extra-organism] <-> H+ [cytosol or cell or cytosol] + D-Lactate [cytosol or cell or cytosol]

36. DSERt2r
   H+ [extra-organism] + D-Serine [extra-organism] <-> H+ [cytosol or cell or cytosol] + D-Serine [cytosol or cell or cytosol]
   Genes: XOO4034

37. Deoxyuridine transport in via proton symport
   Deoxyuridine [extra-organism] + H+ [extra-organism] -> Deoxyuridine [cytosol or cell or cytosol] + H+ [cytosol or cell or cytosol]

38. Iron (II) transport via ABC system
   ATP [cytosol or cell or cytosol] + Fe2+ [extra-organism] + H2O [cytosol or cell or cytosol] -> ADP [cytosol or cell or cytosol] + Fe2+ [cytosol or cell or cytosol] + H+ [cytosol or cell or cytosol] + Phosphate [cytosol or cell or cytosol]
   Genes: XOO2899

39. Formate transport via diffusion
   Formate [extra-organism] <-> Formate [cytosol or cell or cytosol]

40. D-fructose transport via PEP:Pyr PTS
   D-Fructose [extra-organism] + Phosphoenolpyruvate [cytosol or cell or cytosol] -> D-Fructose 1-phosphate [cytosol or cell or cytosol] + Pyruvate [cytosol or cell or cytosol]
   Genes: XOO2810 and XOO2812

41. Fructose transport via PEP:Pyr PTS (f6p generating)
   D-Fructose [extra-organism] + Phosphoenolpyruvate [cytosol or cell or cytosol] -> D-Fructose 6-phosphate [cytosol or cell or cytosol] + Pyruvate [cytosol or cell or cytosol]
   Genes: XOO1277 and XOO1278

42. Fumarate transport via proton symport (2 H)
   Fumarate [extra-organism] + 2 H+ [extra-organism] -> Fumarate [cytosol or cell or cytosol] + 2 H+ [cytosol or cell or cytosol]
   Genes: XOO1117

43. Succinate:fumarate antiporter
   Fumarate [extra-organism] + Succinate [cytosol or cell or cytosol] <-> Fumarate [cytosol or cell or cytosol] + Succinate [extra-organism]

44. Succinate transport via proton symport (2 H)
   2 H+ [extra-organism] + Succinate [extra-organism] -> 2 H+ [cytosol or cell or cytosol] + Succinate [cytosol or cell or cytosol]
   Genes: XOO1117

45. SUCCt2b
   H+ [cytosol or cell or cytosol] + Succinate [cytosol or cell or cytosol] -> H+ [extra-organism] + Succinate [extra-organism]

46. Glucose-6-phosphate transport via phosphate antiport
   D-Glucose 6-phosphate [extra-organism] + 2 Phosphate [cytosol or cell or cytosol] -> D-Glucose 6-phosphate [cytosol or cell or cytosol] + 2 Phosphate [extra-organism]

47. D-galactose transport via ABC system, EC 3.6.3.17
   ATP [cytosol or cell or cytosol] + D-Galactose [extra-organism] + H2O [cytosol or cell or cytosol] -> ADP [cytosol or cell or cytosol] + D-Galactose [cytosol or cell or cytosol] + H+ [cytosol or cell or cytosol] + Phosphate [cytosol or cell or cytosol]

48. D-galactonate transport via proton symport, reversible
   D-Galactonate [extra-organism] + H+ [extra-organism] <-> D-Galactonate [cytosol or cell or cytosol] + H+ [cytosol or cell or cytosol]

49. Galactose transport via sodium symport
   D-Galactose [extra-organism] + Sodium [extra-organism] -> D-Galactose [cytosol or cell or cytosol] + Sodium [cytosol or cell or cytosol]
   Genes: XOO2355

50. D-galacturonate transport via proton symport, reversible
   D-Galacturonate [extra-organism] + H+ [extra-organism] <-> D-Galacturonate [cytosol or cell or cytosol] + H+ [cytosol or cell or cytosol]
   Genes: XOO4430

51. D-glucosamine transport via PEP:Pyr PTS
   D-Glucosamine [extra-organism] + Phosphoenolpyruvate [cytosol or cell or cytosol] -> D-Glucosamine 6-phosphate [cytosol or cell or cytosol] + Pyruvate [cytosol or cell or cytosol]
   Genes: XOO1277 and XOO1278

52. D-gluconate transport via proton symport, reversible
   D-Gluconate [extra-organism] + H+ [extra-organism] <-> D-Gluconate [cytosol or cell or cytosol] + H+ [cytosol or cell or cytosol]

53. D-glucose transport in via proton symport
   D-Glucose [extra-organism] + H+ [extra-organism] -> D-Glucose [cytosol or cell or cytosol] + H+ [cytosol or cell or cytosol]

54. Glucose transport via sodium symport
   D-Glucose [extra-organism] + Sodium [extra-organism] -> D-Glucose [cytosol or cell or cytosol] + Sodium [cytosol or cell or cytosol]
   Genes: XOO2355

55. D-glucuronate transport via proton symport, reversible
   D-Glucuronate [extra-organism] + H+ [extra-organism] <-> D-Glucuronate [cytosol or cell or cytosol] + H+ [cytosol or cell or cytosol]
   Genes: XOO4332 or XOO4430

56. L-glutamine transport via ABC system, EC 3.6.3.21
   ATP [cytosol or cell or cytosol] + L-Glutamine [extra-organism] + H2O [cytosol or cell or cytosol] -> ADP [cytosol or cell or cytosol] + L-Glutamine [cytosol or cell or cytosol] + H+ [cytosol or cell or cytosol] + Phosphate [cytosol or cell or cytosol]

57. L-glutamate transport via ABC system, EC 3.6.3.21
   ATP [cytosol or cell or cytosol] + L-Glutamate [extra-organism] + H2O [cytosol or cell or cytosol] -> ADP [cytosol or cell or cytosol] + L-Glutamate [cytosol or cell or cytosol] + H+ [cytosol or cell or cytosol] + Phosphate [cytosol or cell or cytosol]

58. L glutamate transport via proton symport  reversible
   L-Glutamate [extra-organism] + H+ [extra-organism] <-> L-Glutamate [cytosol or cell or cytosol] + H+ [cytosol or cell or cytosol]
   Genes: XOO1175

59. Na+/glutamate symport
   L-Glutamate [extra-organism] + Sodium [extra-organism] -> L-Glutamate [cytosol or cell or cytosol] + Sodium [cytosol or cell or cytosol]
   Genes: XOO3295

60. Sn-Glycerol 3-phosphate transport via ABC system, EC 3.6.3.20
   ATP [cytosol or cell or cytosol] + Glycerol 3-phosphate [extra-organism] + H2O [cytosol or cell or cytosol] -> ADP [cytosol or cell or cytosol] + Glycerol 3-phosphate [cytosol or cell or cytosol] + H+ [cytosol or cell or cytosol] + Phosphate [cytosol or cell or cytosol]
   Genes: XOO2313

61. Glycerol-3-phosphate : phosphate antiporter
   Glycerol 3-phosphate [extra-organism] + Phosphate [cytosol or cell or cytosol] -> Glycerol 3-phosphate [cytosol or cell or cytosol] + Phosphate [extra-organism]

62. Glycolate transport via proton symport, reversible
   Glycolate [extra-organism] + H+ [extra-organism] <-> Glycolate [cytosol or cell or cytosol] + H+ [cytosol or cell or cytosol]

63. Glycine reversible transport via proton symport
   Glycine [extra-organism] + H+ [extra-organism] <-> Glycine [cytosol or cell or cytosol] + H+ [cytosol or cell or cytosol]
   Genes: XOO4034

64. Guanine transport
   Guanine [extra-organism] <-> Guanine [cytosol or cell or cytosol]

65. Hexadecanoate transport via proton symport
   H+ [extra-organism] + Hexadecanoate (n-C16:0) [extra-organism] -> H+ [cytosol or cell or cytosol] + Hexadecanoate (n-C16:0) [cytosol or cell or cytosol]

66. L-histidine transport via ABC system, EC 3.6.3.21
   ATP [cytosol or cell or cytosol] + H2O [cytosol or cell or cytosol] + L-Histidine [extra-organism] -> ADP [cytosol or cell or cytosol] + H+ [cytosol or cell or cytosol] + L-Histidine [cytosol or cell or cytosol] + Phosphate [cytosol or cell or cytosol]

67. L histidine reversible transport via proton symport
   H+ [extra-organism] + L-Histidine [extra-organism] <-> H+ [cytosol or cell or cytosol] + L-Histidine [cytosol or cell or cytosol]

68. Hypoxanthine transport
   Hypoxanthine [extra-organism] <-> Hypoxanthine [cytosol or cell or cytosol]

69. L-isoleucine transport via ABC system
   ATP [cytosol or cell or cytosol] + H2O [cytosol or cell or cytosol] + L-Isoleucine [extra-organism] -> ADP [cytosol or cell or cytosol] + H+ [cytosol or cell or cytosol] + L-Isoleucine [cytosol or cell or cytosol] + Phosphate [cytosol or cell or cytosol]

70. L isoleucine reversible transport via proton symport
   H+ [extra-organism] + L-Isoleucine [extra-organism] <-> H+ [cytosol or cell or cytosol] + L-Isoleucine [cytosol or cell or cytosol]

71. Inosine transport in via proton symport
   H+ [extra-organism] + Inosine [extra-organism] -> H+ [cytosol or cell or cytosol] + Inosine [cytosol or cell or cytosol]

72. INSt2r
   H+ [extra-organism] + Inosine [extra-organism] -> H+ [cytosol or cell or cytosol] + Inosine [cytosol or cell or cytosol]

73. COBt
   cobalt ion [extra-organism] <-> cobalt ion [cytosol or cell or cytosol]
   Genes: XOO4032 or XOO1897

74. Potassium ABC transporter, EC 3.6.3.10, 3.6.3.12
   ATP [cytosol or cell or cytosol] + H2O [cytosol or cell or cytosol] + potassium [extra-organism] -> ADP [cytosol or cell or cytosol] + H+ [cytosol or cell or cytosol] + potassium [cytosol or cell or cytosol] + Phosphate [cytosol or cell or cytosol]
   Genes: XOO3846 and XOO3845 and XOO3844

75. Potassium reversible transport  via proton symport
   H+ [extra-organism] + potassium [extra-organism] <-> H+ [cytosol or cell or cytosol] + potassium [cytosol or cell or cytosol]

76. Lactose transport via proton symport
   H+ [extra-organism] + Lactose [extra-organism] <-> H+ [cytosol or cell or cytosol] + Lactose [cytosol or cell or cytosol]

77. L-leucine transport via ABC system
   ATP [cytosol or cell or cytosol] + H2O [cytosol or cell or cytosol] + L-Leucine [extra-organism] -> ADP [cytosol or cell or cytosol] + H+ [cytosol or cell or cytosol] + L-Leucine [cytosol or cell or cytosol] + Phosphate [cytosol or cell or cytosol]

78. L leucine reversible transport via proton symport
   H+ [extra-organism] + L-Leucine [extra-organism] <-> H+ [cytosol or cell or cytosol] + L-Leucine [cytosol or cell or cytosol]

79. L-LACt2r
   H+ [extra-organism] + L-Lactate [extra-organism] <-> H+ [cytosol or cell or cytosol] + L-Lactate [cytosol or cell or cytosol]

80. L-lysine transport via ABC system, EC 3.6.3.21
   ATP [cytosol or cell or cytosol] + H2O [cytosol or cell or cytosol] + L-Lysine [extra-organism] -> ADP [cytosol or cell or cytosol] + H+ [cytosol or cell or cytosol] + L-Lysine [cytosol or cell or cytosol] + Phosphate [cytosol or cell or cytosol]

81. L lysine reversible transport via proton symport
   H+ [extra-organism] + L-Lysine [extra-organism] <-> H+ [cytosol or cell or cytosol] + L-Lysine [cytosol or cell or cytosol]

82. Malate transport via proton symport (2 H)
   2 H+ [extra-organism] + L-Malate [extra-organism] -> 2 H+ [cytosol or cell or cytosol] + L-Malate [cytosol or cell or cytosol]
   Genes: XOO1117

83. Maltose transport via ABC system, EC 3.6.3.19
   ATP [cytosol or cell or cytosol] + H2O [cytosol or cell or cytosol] + Maltose [extra-organism] -> ADP [cytosol or cell or cytosol] + H+ [cytosol or cell or cytosol] + Maltose [cytosol or cell or cytosol] + Phosphate [cytosol or cell or cytosol]

84. Maltose transport via PEP:Pyr PTS
   Maltose [extra-organism] + Phosphoenolpyruvate [cytosol or cell or cytosol] -> Maltose 6'-phosphate [cytosol or cell or cytosol] + Pyruvate [cytosol or cell or cytosol]
   Genes: XOO1277 and XOO1278

85. Mannose-6-phosphate transport via phosphate antiport
   D-Mannose 6-phosphate [extra-organism] + 2 Phosphate [cytosol or cell or cytosol] -> D-Mannose 6-phosphate [cytosol or cell or cytosol] + 2 Phosphate [extra-organism]

86. D-mannose transport via PEP:Pyr PTS
   D-Mannose [extra-organism] + Phosphoenolpyruvate [cytosol or cell or cytosol] -> D-Mannose 6-phosphate [cytosol or cell or cytosol] + Pyruvate [cytosol or cell or cytosol]

87. L-methionine transport via ABC system
   ATP [cytosol or cell or cytosol] + H2O [cytosol or cell or cytosol] + L-Methionine [extra-organism] -> ADP [cytosol or cell or cytosol] + H+ [cytosol or cell or cytosol] + L-Methionine [cytosol or cell or cytosol] + Phosphate [cytosol or cell or cytosol]

88. D-methionine transport via ABC system
   ATP [cytosol or cell or cytosol] + H2O [cytosol or cell or cytosol] + D-Methionine [extra-organism] -> ADP [cytosol or cell or cytosol] + H+ [cytosol or cell or cytosol] + D-Methionine [cytosol or cell or cytosol] + Phosphate [cytosol or cell or cytosol]

89. NACUP
   Nicotinate [extra-organism] -> Nicotinate [cytosol or cell or cytosol]

90. Sodium proton antiporter  HNA is 11
   H+ [cytosol or cell or cytosol] + Sodium [extra-organism] -> H+ [extra-organism] + Sodium [cytosol or cell or cytosol]

91. NAt3_1.5
   3 H+ [extra-organism] + 2 Sodium [cytosol or cell or cytosol] -> 3 H+ [cytosol or cell or cytosol] + 2 Sodium [extra-organism]

92. Sodium proton antiporter (H:NA is 2)
   2 H+ [extra-organism] + Sodium [cytosol or cell or cytosol] -> 2 H+ [cytosol or cell or cytosol] + Sodium [extra-organism]

93. NMN permease
   NMN [extra-organism] -> NMN [cytosol or cell or cytosol]

94. NMN transport via NMN glycohydrolase, EC 3.2.2.14
   H2O [cytosol or cell or cytosol] + NMN [extra-organism] -> H+ [cytosol or cell or cytosol] + Nicotinamide [cytosol or cell or cytosol] + alpha-D-Ribose 5-phosphate [cytosol or cell or cytosol]

95. L phenylalanine reversible transport via proton symport
   H+ [extra-organism] + L-Phenylalanine [extra-organism] <-> H+ [cytosol or cell or cytosol] + L-Phenylalanine [cytosol or cell or cytosol]

96. Phosphate transport via ABC system, EC 3.6.3.27
   ATP [cytosol or cell or cytosol] + H2O [cytosol or cell or cytosol] + Phosphate [extra-organism] -> ADP [cytosol or cell or cytosol] + H+ [cytosol or cell or cytosol] + 2 Phosphate [cytosol or cell or cytosol]
   Genes: XOO2461 and XOO2462 and XOO2463 and XOO2464 and XOO2465

97. L-proline transport via ABC system
   ATP [cytosol or cell or cytosol] + H2O [cytosol or cell or cytosol] + L-Proline [extra-organism] -> ADP [cytosol or cell or cytosol] + H+ [cytosol or cell or cytosol] + Phosphate [cytosol or cell or cytosol] + L-Proline [cytosol or cell or cytosol]

98. L proline reversible transport via proton symport
   H+ [extra-organism] + L-Proline [extra-organism] -> H+ [cytosol or cell or cytosol] + L-Proline [cytosol or cell or cytosol]

99. Na+/Proline-L symporter
   Sodium [extra-organism] + L-Proline [extra-organism] -> Sodium [cytosol or cell or cytosol] + L-Proline [cytosol or cell or cytosol]

100. Putrescine transport via ABC system, EC 3.6.3.31
   ATP [cytosol or cell or cytosol] + H2O [cytosol or cell or cytosol] + Putrescine [extra-organism] -> ADP [cytosol or cell or cytosol] + H+ [cytosol or cell or cytosol] + Phosphate [cytosol or cell or cytosol] + Putrescine [cytosol or cell or cytosol]
   Genes: XOO2777 and XOO2775

101. Putrescine/ornithine antiporter
   Ornithine [cytosol or cell or cytosol] + Putrescine [extra-organism] <-> Ornithine [extra-organism] + Putrescine [cytosol or cell or cytosol]

102. Ornithine transport via ABC system, EC 3.6.3.21
   ATP [cytosol or cell or cytosol] + H2O [cytosol or cell or cytosol] + Ornithine [extra-organism] -> ADP [cytosol or cell or cytosol] + H+ [cytosol or cell or cytosol] + Ornithine [cytosol or cell or cytosol] + Phosphate [cytosol or cell or cytosol]

103. PTRCt2r
   H+ [extra-organism] + Putrescine [extra-organism] <-> H+ [cytosol or cell or cytosol] + Putrescine [cytosol or cell or cytosol]

104. D-ribose transport via ABC system, EC 3.6.3.17
   ATP [cytosol or cell or cytosol] + H2O [cytosol or cell or cytosol] + D-Ribose [extra-organism] -> ADP [cytosol or cell or cytosol] + H+ [cytosol or cell or cytosol] + Phosphate [cytosol or cell or cytosol] + D-Ribose [cytosol or cell or cytosol]

105. L serine reversible transport via proton symport
   H+ [extra-organism] + L-Serine [extra-organism] -> H+ [cytosol or cell or cytosol] + L-Serine [cytosol or cell or cytosol] Closed in the default model.

106. L-serine via sodium symport
   Sodium [extra-organism] + L-Serine [extra-organism] -> Sodium [cytosol or cell or cytosol] + L-Serine [cytosol or cell or cytosol]

107. Spermidine transport via ABC system, EC 3.6.3.31
   ATP [cytosol or cell or cytosol] + H2O [cytosol or cell or cytosol] + Spermidine [extra-organism] -> ADP [cytosol or cell or cytosol] + H+ [cytosol or cell or cytosol] + Phosphate [cytosol or cell or cytosol] + Spermidine [cytosol or cell or cytosol]

108. Sucrose transport via PEP:Pyr PTS
   Phosphoenolpyruvate [cytosol or cell or cytosol] + Sucrose [extra-organism] -> Pyruvate [cytosol or cell or cytosol] + Sucrose 6-phosphate [cytosol or cell or cytosol]
   Genes: XOO1277 and XOO1278

109. Sulfate transport via ABC system, EC 3.6.3.25
   ATP [cytosol or cell or cytosol] + H2O [cytosol or cell or cytosol] + Sulfate [extra-organism] -> ADP [cytosol or cell or cytosol] + H+ [cytosol or cell or cytosol] + Phosphate [cytosol or cell or cytosol] + Sulfate [cytosol or cell or cytosol]
   Genes: XOO3686 and XOO3688 and XOO3689 and XOO3690

110. Taurine transport via ABC system, EC 3.6.3.36
   ATP [cytosol or cell or cytosol] + H2O [cytosol or cell or cytosol] + Taurine [extra-organism] -> ADP [cytosol or cell or cytosol] + H+ [cytosol or cell or cytosol] + Phosphate [cytosol or cell or cytosol] + Taurine [cytosol or cell or cytosol]

111. Thiamine transport via ABC system
   ATP [cytosol or cell or cytosol] + H2O [cytosol or cell or cytosol] + Thiamin [extra-organism] -> ADP [cytosol or cell or cytosol] + H+ [cytosol or cell or cytosol] + Phosphate [cytosol or cell or cytosol] + Thiamin [cytosol or cell or cytosol]

112. Thymidine transport in via proton symport
   H+ [extra-organism] + Thymidine [extra-organism] -> H+ [cytosol or cell or cytosol] + Thymidine [cytosol or cell or cytosol]

113. THMDt2r
   H+ [extra-organism] + Thymidine [extra-organism] -> H+ [cytosol or cell or cytosol] + Thymidine [cytosol or cell or cytosol] Closed in the default model.

114. L-threonine transport via ABC system
   ATP [cytosol or cell or cytosol] + H2O [cytosol or cell or cytosol] + L-Threonine [extra-organism] -> ADP [cytosol or cell or cytosol] + H+ [cytosol or cell or cytosol] + Phosphate [cytosol or cell or cytosol] + L-Threonine [cytosol or cell or cytosol]

115. L threonine reversible transport via proton symport
   H+ [extra-organism] + L-Threonine [extra-organism] -> H+ [cytosol or cell or cytosol] + L-Threonine [cytosol or cell or cytosol] Closed in the default model.

116. L-threonine  via sodium symport
   Sodium [extra-organism] + L-Threonine [extra-organism] -> Sodium [cytosol or cell or cytosol] + L-Threonine [cytosol or cell or cytosol]

117. Trehalose transport via PEP:Pyr PTS, EC 2.7.1.69
   Phosphoenolpyruvate [cytosol or cell or cytosol] + Trehalose [extra-organism] -> Pyruvate [cytosol or cell or cytosol] + alpha,alpha'-Trehalose 6-phosphate [cytosol or cell or cytosol]
   Genes: XOO1277 and XOO1278

118. L tryptophan reversible transport via proton symport
   H+ [extra-organism] + L-Tryptophan [extra-organism] <-> H+ [cytosol or cell or cytosol] + L-Tryptophan [cytosol or cell or cytosol]

119. L tyrosine reversible transport via proton symport
   H+ [extra-organism] + L-Tyrosine [extra-organism] <-> H+ [cytosol or cell or cytosol] + L-Tyrosine [cytosol or cell or cytosol]

120. Uracil transport in via proton symport
   H+ [extra-organism] + Uracil [extra-organism] -> H+ [cytosol or cell or cytosol] + Uracil [cytosol or cell or cytosol]

121. Urea transport via facilitate diffusion
   Urea [extra-organism] <-> Urea [cytosol or cell or cytosol]

122. Uridine transport in via proton symport
   H+ [extra-organism] + Uridine [extra-organism] -> H+ [cytosol or cell or cytosol] + Uridine [cytosol or cell or cytosol]

123. URIt2r
   H+ [extra-organism] + Uridine [extra-organism] -> H+ [cytosol or cell or cytosol] + Uridine [cytosol or cell or cytosol]

124. L-valine transport via ABC system
   ATP [cytosol or cell or cytosol] + H2O [cytosol or cell or cytosol] + L-Valine [extra-organism] -> ADP [cytosol or cell or cytosol] + H+ [cytosol or cell or cytosol] + Phosphate [cytosol or cell or cytosol] + L-Valine [cytosol or cell or cytosol]

125. L valine reversible transport via proton symport
   H+ [extra-organism] + L-Valine [extra-organism] <-> H+ [cytosol or cell or cytosol] + L-Valine [cytosol or cell or cytosol]

126. Xanthine reversible transport
   Xanthine [extra-organism] <-> Xanthine [cytosol or cell or cytosol]

127. XTSNt2r
   H+ [extra-organism] + Xanthosine [extra-organism] <-> H+ [cytosol or cell or cytosol] + Xanthosine [cytosol or cell or cytosol]

128. D-xylose transport via ABC system
   ATP [cytosol or cell or cytosol] + H2O [cytosol or cell or cytosol] + D-Xylose [extra-organism] -> ADP [cytosol or cell or cytosol] + H+ [cytosol or cell or cytosol] + Phosphate [cytosol or cell or cytosol] + D-Xylose [cytosol or cell or cytosol]

129. D-xylose transport in via proton symport
   H+ [extra-organism] + D-Xylose [extra-organism] -> H+ [cytosol or cell or cytosol] + D-Xylose [cytosol or cell or cytosol]
   Genes: XOO2909

130. Nitrite transport in via proton symport, reversible
   H+ [extra-organism] + Nitrite [extra-organism] <-> H+ [cytosol or cell or cytosol] + Nitrite [cytosol or cell or cytosol]

131. Nitrate transport in via nitrite antiport
   Nitrite [cytosol or cell or cytosol] + Nitrate [extra-organism] -> Nitrite [extra-organism] + Nitrate [cytosol or cell or cytosol]